# Bronchiectasis and nasal polyposis
KEGG disease H02836
Category: Respiratory system disease

Bronchiectasis and nasal polyposis (BENP) is a novel chronic destructive airway disease characterized by bronchiectasis throughout all lung fields (upper, middle, and lower lobes) and severe chronic rhinosinusitis with nasal polyposis. It has been reported that mutations in WFDC2 cause this disease. WFDC2 is suggested to be vitally important in preventing atelectasis and dysfunction of barrier mechanisms such as mucociliary clearance, intercellular junction formation and anti-inflammatory activity.

Genes
  WFDC2 (WAP four-disulfide core domain 2)

Classification
  Human diseases in ICD-11 classification > 12 Diseases of the respiratory system > Certain lower respiratory tract diseases > CA24  Bronchiectasis

Cross-references
  ICD-11: CA24
  OMIM: 620984

References
  Dougherty GW et al. Recessively Inherited Deficiency of Secreted WFDC2 (HE4) Causes Nasal Polyposis and Bronchiectasis. Am J Respir Crit Care Med 210:63-76 (2024) doi:10.1164/rccm.202308-1370OC
  Nakajima K et al. Lack of whey acidic protein (WAP) four-disulfide core domain protease inhibitor 2 (WFDC2) causes neonatal death from respiratory failure in mice. Dis Model Mech 12:dmm.040139 (2019) doi:10.1242/dmm.040139
